MNXR172413: reaction in the MetaNetX namespace

Reaction: mTOR_Raptor + FKBP38_RhebGTP = mTOR_Raptor_FKBP38_RhebGTP
Not balanced or not checked.
Compounds:
- mTOR_Raptor (MNXM1099886; sabiorkM:30425)
- FKBP38_RhebGTP (MNXM1099893; sabiorkM:30432)
- mTOR_Raptor_FKBP38_RhebGTP (MNXM1099891; sabiorkM:30430)

The same reaction in each source database:
- SABIO-RK 14567: mTOR_Raptor_FKBP38_RhebGTP = mTOR_Raptor + FKBP38_RhebGTP
